Complex: DXP reductoisomerase complex
Organism: Escherichia coli K-12
Complex Portal accession: CPX-1930
Also called: DXR; dxr complex; dxr homodimer; 1-deoxy-D-xylulose 5-phosphate reductoisomerase complex; DXP-reductoisomerase; 2-C-methyl-D-erythritol-4-phosphate:NADP+ oxidoreductase (isomerizing)
Assembly: Homodimer

Enzyme involved in the 2-C-methyl-D-erythritol 4-phosphate pathway of isopentenyl diphosphate biosynthesis. It catalyzes the NADP-dependent rearrangement and reduction of 1-deoxy-D-xylulose-5-phosphate (DXP) to 2-C-methyl-D-erythritol 4-phosphate (MEP). DXR is a promising target for the design of herbicidal, antibacterial, and antimalarial substances.

Properties: DXR is a homodimer whose central domain (= connective domain) consists of a series of interacting beta-sheets that are responsible for dimerization and harbor most of the active site.

Gene Ontology: isopentenyl diphosphate biosynthetic process, methylerythritol 4-phosphate pathway (GO:0019288); Dxr protein complex (GO:1990065); 1-deoxy-D-xylulose-5-phosphate reductoisomerase activity (GO:0030604)

Components:
1. dxr (1-deoxy-D-xylulose 5-phosphate reductoisomerase, UniProt P45568), 2 copies

EC: 1.1.1.267
Rhea reactions: RHEA:13717
PDB structures: 1k5h, 1t1s
Evidence: physical interaction evidence used in manual assertion (ECO:0000353); intact:EBI-6471948
References: PMID 11741911